A KEGG ortholog group

Reactions catalysed
  D-Glutamate <=> 5-Oxo-D-proline + H2O (R01583)

Pathways
  D-Amino acid metabolism (map00470)
  Metabolic pathways (map01100)

Functional classification
  Enzymes > 4. Lyases > 4.2  Carbon-oxygen lyases > 4.2.1  Hydro-lyases > 4.2.1.48  this ortholog

Name of this ortholog: D-glutamate cyclase
KEGG ortholog K22210
Symbol: DGLUCY
EC: 4.2.1.48

Genes in model organisms
  Homo sapiens (human): DGLUCY
  Mus musculus (house mouse): Dglucy
  Rattus norvegicus (rat): Dglucy
  Danio rerio (zebrafish): dglucy

Cross-references
  GO: 0047820

References
  Ariyoshi M et al. D-Glutamate is metabolized in the heart mitochondria. Sci Rep 7:43911 (2017) doi:10.1038/srep43911
